# PSMG3
Organism: Homo sapiens
Identifier: Q9BT73
Protein name: Proteasome assembly chaperone 3

Regulation collected from pathway and interaction resources:
Binding partners, no direction known: PSMG4 [BioGRID, HINT; PMID 28263418, 17707236, 35271311, 38600324]

Intercellular roles and location: intracellular